Caption: Mechanism for neuroprotectin D1 (NPD1) induction of nonamyloidogenic and neurotrophic bioactivity. Docosahexaenoic acid (DHA) (22:6) is excised by phospholipase A2 (PLA2) to yield free DHA; in turn, free DHA is 15-lipoxygenated to generate NPD1, which then activates neuroprotective signaling. These events are mediated, in part, by shifting beta-amyloid precursor protein (βAPP) processing from an amyloidogenic into a neurotrophic, nonamyloidogenic pathway and by inhibiting apoptosis, blocking inflammatory signaling, and promoting cell survival. Beta-site amyloid precursor protein-cleaving enzyme 1 (BACE1) (β-secretase-1) activity is suppressed, and α-secretase distintegrin and metalloproteinase 10 (ADAM10) activity is stimulated, thus down-regulating amyloid-beta 42 (Aβ42) peptide release. NPD1 signaling to BACE1 and ADAM10 may be mediated via other neuromolecular factors. The ADAM10 cleavage product soluble amyloid precursor protein alpha (sAPPα) further induces the conversion of free DHA into NPD1, thus constituting a positive, neurotrophic feedback loop.
Paper: Docosahexaenoic Acid Signalolipidomics in Nutrition: Significance in Aging, Neuroinflammation, Macular Degeneration, Alzheimer’s, and Other Neurodegenerative Diseases. Nicolas G. Bazan, et al. Annu Rev Nutr. ;31:321-351. PMC3406932, F7
Pathway figure: Mechanism for neuroprotectin D1 (NPD1) induction of nonamyloidogenic and neurotrophic bioactivity
